UFD1 (Homo sapiens): relations recorded in Comparative Toxicogenomics Database
This database curates links between chemicals and genes. Its gene-to-gene pairs are inferred by rule, often only because both genes are linked to the same chemical, so the cited papers may not show a direct effect.

UFD1 has its expression controlled by NOG [PMID 27188386].
UFD1 is affected by 14-Deoxy-11,12-didehydroandrographolide [PMID 22101062]; 17beta-hydroxy-17-methylestra-4,9,11-trien-3-one [PMID 17152098]; 2,2',4,4'-Tetrabromodiphenyl ether [PMID 31675489]; 4,4'-sulfonyldiphenol [PMID 34186270]; Bisphenol B [PMID 34186270]; FR900359 [PMID 37730182]; Selenium [PMID 19244175]; acrylamide [PMID 32763439]; aristolochic acid A [PMID 33212167]; atrazine [PMID 22378314]; benzo[a]pyrene [PMID 21632981]; bisphenol A [PMID 25047013, 25181051, 30816183, 31675489, 33670352, 35041872 and 2 more]; bisphenol F [PMID 34186270]; bortezomib [PMID 20977926]; caffeine [PMID 35688186]; cisplatin [PMID 27594783]; cobalt dichloride [PMID 19320972, 19376846, 24386269]; copper(II) chloride [PMID 17211630]; copper(II) sulfate [PMID 19549813]; cyclosporin A [PMID 20106945, 25562108]; disodium selenite [PMID 18175754]; dorsomorphin [PMID 27188386]; doxorubicin [PMID 25896364, 29803840]; ivermectin [PMID 32959892]; kojic acid [PMID 16595896].
UFD1 is affected by methyl methanesulfonate [PMID 23649840]; methylparaben [PMID 31745603]; microcystin RR [PMID 19111056]; paracetamol [PMID 22230336]; phenylmercury acetate [PMID 26272509, 27188386]; quercetin [PMID 21632981, 35688186]; sodium arsenite [PMID 21925251, 28595984, 29361514, 34032870]; sunitinib [PMID 31533062]; valproic acid [PMID 23179753, 25192806, 25979313, 29154799].
UFD1 is in a complex with VCP [PMID 10811609, 11740563, 12847084, 14681455, 15215856, 17202270 and 11 more].